MNXR193216: reaction in the MetaNetX namespace

Reaction: cytidylyl molybdenum cofactor (sulfo-dioxo) + an [aerobic carbon monoxide dehydrogenase]-L-cysteine + CoxE-[CoxF-Cu+] = cytidylyl copper-molybdenum cofactor + a CoxE protein + a CoxF protein
Not balanced or not checked.
Compounds:
- cytidylyl molybdenum cofactor (sulfo-dioxo) (MNXM1132488; metacycM:CPD-23673), C19H23MoN8O15P2S3, charge -2, SMILES NC1=NC(=O)N([C@@H]2O[C@H](COP(=O)([O-])OP(=O)([O-])OC[C@H]3O[C@H]4NC5=C(N[C@H]4C4=C3S[Mo](=O)(O)(=S)S4)C(=O)NC(N)=N5)[C@@H](O)[C@H]2O)C=C1
- an [aerobic carbon monoxide dehydrogenase]-L-cysteine (MNXM1134038; metacycM:CO-dehydrogenase-Cys), C3H5NOS*2, charge 0, SMILES [*]N[C@@H](CS)C([*])=O
- CoxE-[CoxF-Cu+] (MNXM1136116; metacycM:CoxE-CoxF-CU+1)
- cytidylyl copper-molybdenum cofactor (MNXM1134085; metacycM:CPD-23450), C22H26CuMoN9O16P2S4*2, charge -3, SMILES [*]N[C@@H](CS[Cu]S[Mo]1(=O)([O-])SC2=C(S1)[C@@H]1NC3=C(N=C(N)NC3=O)N[C@@H]1O[C@@H]2COP(=O)([O-])OP(=O)([O-])OC[C@H]1O[C@@H](N2C=CC(N)=NC2=O)[C@H](O)[C@@H]1O)C([*])=O
- a CoxE protein (MNXM1136115; metacycM:CoxE)
- a CoxF protein (MNXM1136118; metacycM:CoxF)

The same reaction in each source database:
- MetaCyc RXN-21554: CoxE-[CoxF-Cu+] + an [aerobic carbon monoxide dehydrogenase]-L-cysteine + cytidylyl molybdenum cofactor (sulfo-dioxo) => cytidylyl copper-molybdenum cofactor + a CoxE protein + a CoxF protein
